Kinetic measurements of one enzymatic reaction
Homo sapiens: With NAD(+) or NADP(+) as acceptor (EC 1.1.1), AKR1C2 (P52895). Source: Mouse 17alpha-hydroxysteroid dehydrogenase (AKR1C21) binds steroids differently from other aldo-keto reductases: identification and characterization of amino acid residues critical for substrate binding (PMID 17442338).
  forward direction
Mus musculus: With NAD(+) or NADP(+) as acceptor (EC 1.1.1), Akr1c21 (Q91WR5). Source: Characterization of 17alpha-hydroxysteroid dehydrogenase activity (17alpha-HSD) and its involvement in the biosynthesis of epitestosterone (PMID 16018803).
  forward direction; tissue spleen; rate law Michaelis-Menten; recombinant; pH 7.3, 37 °C; concentration(NADPH) 0.01 M, concentration(Androst-4-ene-3,17-dione) 0 to 1e-07 M, Km(Androst-4-ene-3,17-dione) 4e-07 M, Vmax/Km(Androst-4-ene-3,17-dione) 0.01167 l s^-1, Vmax 5e-09 mol/s
Mus musculus: With NAD(+) or NADP(+) as acceptor (EC 1.1.1), Akr1c21 (Q91WR5). Source: Mouse 17alpha-hydroxysteroid dehydrogenase (AKR1C21) binds steroids differently from other aldo-keto reductases: identification and characterization of amino acid residues critical for substrate binding (PMID 17442338).
  forward direction; recombinant; pH 7.3, 37 °C; kcat 0.3678 s^-1, kcat/Km(Androst-4-ene-3,17-dione) 1.91e+04 M^-1 s^-1, concentration(NADPH) 0.001 M, Km(Androst-4-ene-3,17-dione) 1.926e-05 ± 7.54e-06 M, concentration(Androst-4-ene-3,17-dione) 5e-07 M
  forward direction; kcat/Km(Androstenedione) 3.408e+04 M^-1 s^-1, concentration(Androstenedione) 5e-07 M, kcat 0.7767 s^-1, Km(Androstenedione) 2.279e-05 ± 4.28e-06 M, concentration(NADPH) 0.001 M
  forward direction; kcat 0.6623 s^-1, concentration(NADPH) 0.001 M, kcat/Km(Androstenedione) 2.907e+04 M^-1 s^-1, Km(Androstenedione) 2.279e-05 ± 7.71e-06 M, concentration(Androstenedione) 5e-07 M
Mus musculus: 3(or 17)alpha-hydroxysteroid dehydrogenase (EC 1.1.1.209), Akr1c21 (Q91WR5). Source: Characterization of two isoforms of mouse 3(17)alpha-hydroxysteroid dehydrogenases of the aldo-keto reductase family (PMID 15577209).
  reverse direction; tissue kidney; rate law Michaelis-Menten; recombinant; pH 7, 25 °C; concentration(NADP+) 0.00025 M, kcat/Km(Epitestosterone) 3.667e+05 M^-1 s^-1, Km(Epitestosterone) 6e-07 M, kcat 0.2167 s^-1
  reverse direction; tissue kidney; rate law Michaelis-Menten; recombinant; pH 7, 25 °C; kcat 0.3 s^-1, concentration(NADP+) 0.00025 M, Km(Epitestosterone) 6e-07 M, kcat/Km(Epitestosterone) 5e+05 M^-1 s^-1
  forward direction; tissue kidney; rate law Michaelis-Menten; recombinant; pH 7, 25 °C; kcat 0.1833 s^-1, kcat/Km(Androst-4-ene-3,17-dione) 6.167e+05 M^-1 s^-1, Km(Androst-4-ene-3,17-dione) 3e-07 M, concentration(NADPH) 0.0001 M
  forward direction; tissue kidney; rate law Michaelis-Menten; recombinant; pH 7, 25 °C; Km(Androst-4-ene-3,17-dione) 2e-07 M, kcat 0.1667 s^-1, kcat/Km(Androst-4-ene-3,17-dione) 8.333e+05 M^-1 s^-1, concentration(NADPH) 0.0001 M
  reverse direction; tissue kidney; rate law Michaelis-Menten; recombinant; pH 7, 25 °C; concentration(Epitestosterone) 5e-06 M, Km(NADP+) 1.8e-06 M, concentration(NADP+) 0 to 0.00025 M, kcat/Km(NADP+) 1.667e+05 M^-1 s^-1
Oryctolagus cuniculus: With NAD(+) or NADP(+) as acceptor (EC 1.1.1). Source: Properties of the multiple forms of the soluble 17alpha-hydroxy steroid dehydrogenase of rabbit liver (PMID 849262).
  reverse direction; tissue liver; rate law Michaelis-Menten; pH 9.5, 37 °C; Km(Epitestosterone) 7.4e-07 M, concentration(NADP+) 0.00016 M, concentration(Epitestosterone) 1.6e-07 to 1.6e-06 M, Vmax 1.233e-06 mol s^-1 g^-1
  reverse direction; tissue liver; rate law Michaelis-Menten; pH 9.5, 37 °C; Km(Epitestosterone) 6.3e-07 M, Vmax 1.833e-06 mol s^-1 g^-1, concentration(Epitestosterone) 1.6e-07 to 1.6e-06 M, concentration(NADP+) 0.00016 M
  reverse direction; tissue liver; rate law Michaelis-Menten; pH 9.5, 37 °C; Vmax 3.333e-06 mol s^-1 g^-1, Km(Epitestosterone) 5.2e-06 M, concentration(NADP+) 0.00016 M, concentration(Epitestosterone) 1.6e-07 to 1.6e-06 M
  reverse direction; tissue liver; rate law Michaelis-Menten; pH 9.5, 37 °C; Km(Epitestosterone) 4.3e-07 M, concentration(Epitestosterone) 1.6e-07 to 1.6e-06 M, Vmax 6.833e-07 mol s^-1 g^-1, concentration(NADP+) 0.00016 M
  reverse direction; tissue liver; rate law Michaelis-Menten; pH 9.5, 37 °C; Vmax 1.2e-06 mol s^-1 g^-1, Km(Epitestosterone) 2e-07 M, concentration(Epitestosterone) 1.6e-07 to 1.6e-06 M, concentration(NADP+) 0.00016 M
  reverse direction; tissue liver; rate law Michaelis-Menten; pH 9.5, 37 °C; Vmax 8e-07 mol s^-1 g^-1, concentration(NADP+) 0.00016 M, Km(Epitestosterone) 4.4e-07 M, concentration(Epitestosterone) 1.6e-07 to 1.6e-06 M

Reaction: H+ + NADPH + Androst-4-ene-3,17-dione <-> NADP+ + Epitestosterone (SABIO-RK)